Schematic representation of the main strategies utilised to therapeutically inhibit the NFKB signalling pathway
Unlocking the NF-κB Conundrum: Embracing Complexity to Achieve Specificity. Federica Begalli, et al. Biomedicines. 2017 Sep;5(3):50. PMC5618308, F3

Schematic representation of the main strategies utilised to therapeutically inhibit the NF-κB signalling pathway. Depicted are the canonical (left) and non-canonical (right) pathways of NF-κB activation. Also depicted are the main therapeutic strategies utilised to inhibit these NF-κB signalling pathways in the oncological context.

Possible Homo sapiens genes, matched automatically to the figure's text: IKBKB, IKBKG, RELA, CHUK, RELB
